cubebol synthase
Rhea reaction RHEA:31823

Enzyme classification: EC 4.2.3.91, cubebol synthase
Equation: (2E,6E)-farnesyl diphosphate + H2O = cubebol + diphosphate
Left side:
- (2E,6E)-farnesyl diphosphate [2-trans,6-trans-farnesyl diphosphate(3−)]: CHEBI:175763; formula C15H25O7P2, charge -3; SMILES CC(C)=CCC/C(C)=C/CC/C(C)=C/COP(=O)([O-])OP(=O)([O-])[O-]
- H2O [water]: CHEBI:15377; formula H2O, charge 0; SMILES O
Right side:
- cubebol [(−)-cubebol]: CHEBI:63446; formula C15H26O, charge 0; SMILES CC(C)[C@@H]1CC[C@@H](C)[C@@]23CC[C@](C)(O)[C@@H]2[C@@H]13
- diphosphate [diphosphate(3−)]: CHEBI:33019; formula HO7P2, charge -3; SMILES O=P([O-])([O-])OP(=O)([O-])O
Reaction SMILES (left to right): CC(C)=CCC/C(C)=C/CC/C(C)=C/COP(=O)([O-])OP(=O)([O-])[O-].[H]O[H]>>[H][C@]12[C@H](C(C)C)CC[C@@H](C)[C@]13CC[C@](C)(O)[C@]23[H].O=P([O-])([O-])OP(=O)([O-])O
Status: approved, chemically balanced.
Cross-references: MetaCyc RXN-12829; KEGG R09891

Enzymes curated in Swiss-Prot (3 proteins, 3 organisms):
- Coniophora puteana (strain RWD-64-598) (Brown rot fungus): Copu3, Cubebol synthase Copu3 (A0A5M3MYJ1; physiological direction left-to-right; experimental; PMID:30348159)
- Coprinopsis cinerea (strain Okayama-7 / 130 / ATCC MYA-4618 / FGSC 9003) (Inky cap fungus) (Hormographiella aspergillata): COP4, Linoleate 10R-lipoxygenase COP4 (A8NU13; experimental; PMID:20419721)
- Psilocybe cubensis (Psychedelic mushroom) (Stropharia cubensis): cubA, Cubebol synthase cubA (A0A8H8CMW1; physiological direction left-to-right; experimental; PMID:37614035)

Literature: PMID:20419721
